Occurrence, renal proximal tubular necrosis
Key event 1097, AOP-Wiki

Level of organisation: Tissue
Organ: proximal tubule
Component: process renal tubular necrosis (MP:0004154), action occurrence
Upstream events: Occurrence, tophi (urate) deposition; Increase, Oxidative Stress; Increase, Apoptosis; Increase in inflammation; Increase, Cell death
Downstream events: Increased, blood potassium concentration; Increased, blood uric acid concentration; Occurrence, Kidney toxicity; Increased, Kidney Failure

Part of:
- Organic anion transporter (OAT1) inhibition leading to renal failure and mortality (AOP 138, as key event)
- Cyclooxygenase 1 (COX1) inhibition leading to renal failure and mortality (AOP 177, as key event)
- unknown MIE leading to renal failure and mortality (AOP 186, as key event)
- Kidney failure induced by inhibition of mitochondrial electron transfer chain through apoptosis, inflammation and oxidative stress pathways (AOP 447, as key event)
- DNA adduct formation leading to kidney failure (AOP 472, as key event)